Reg1 (MGI:MGI:97895)
Organism: Mus musculus
Type: Gene Ontology causal activity model

Annotated activities:
- Reg1 has growth factor activity [PMID 10526060]